Caption: The Dual Role of TLS in RCC. ImTLS structures often lack effective immune cell organisation and function to activate an adequate anti‐tumour immune response. Instead, they are able to recruit immunosuppressive cells such as Tregs, Bregs, and MDSCs, which are capable of not only directly suppressing effector T‐cell function by expressing immune checkpoint molecules in the TME, but also secreting cytokines such as IL‐10, IL‐35, and TGF‐β to inhibit anti‐tumour immune responses. In mTLS, DCs activate specific anti‐tumour immune responses by capturing tumour antigens and presenting them to CD4+ and CD8+ T cells. CD8+ T cells are the main effector cells, and their activation enables them to directly recognise and kill tumour cells, creating a potent immune defence. This tumour‐killing effect depends on the recognition of MHC and TCR. B cells, supported by FDCs, generate high‐affinity antibodies through somatic hypermutation and affinity maturation processes, which not only neutralise tumour antigens directly, but also activate NK cells and macrophages, and destroy tumour cells through the ADCC or ADCP pathways. In addition, the interaction between T cells and B cells further enhances the immune response. ImTLS, immature tertiary lymphoid structures; Tregs, regulatory T cells; Bregs, regulatory B cells; MDSCs, myeloid‐derived suppressor cells; TAM, tumour‐associated macrophages; CAF, cancer‐associated fibroblast; IDO, indoleamine 2,3‐dioxygenase; PD‐1, programmed death receptor 1; PD‐L1, programmed death ligand 1; mTLS, mature tertiary lymphoid structures; MHC, major histocompatibility complex; TCR, T cell receptor; FDCs, follicular dendritic cell; NK cells, natural killer cell; ADCC, antibody‐dependent cell‐mediated cytotoxicity; ADCP, antibody‐dependent cellular phagocytosis
Paper: Role of tertiary lymphoid structures in the tumour microenvironment and immunotherapy response of renal cell carcinoma. Lin Yang, et al. Clin Transl Med. 2025 Oct;15(10). PMC12498089, F2
Pathway figure: Dual Role of TLS in RCC
